Organism: Homo sapiens
Source: DisGeNet, disease

Members (3):
1. GABRA1, GSTP1, LINGO1

Category: Familial Tremor